E2F3P1 (Homo sapiens): relations recorded in Comparative Toxicogenomics Database

E2F3P1 is affected by S-(1,2-dichlorovinyl)-L-cysteine [PMID 35811015]; lipopolysaccharide [PMID 35811015].